Decrease, Coupling of oxidative phosphorylation leads to Increase, Cytosolic calcium
Key event relationship 2763, AOP-Wiki
Upstream event: Decrease, Coupling of oxidative phosphorylation
Downstream event: Increase, Cytosolic calcium

Part of:
- Uncoupling of oxidative phosphorylation leading to growth inhibition via increased cytosolic calcium (AOP 265)